Causal activity model. Organism: Mus musculus.

1. activity of Slco1b2 [PMID 30955241]
   is causally upstream of or within step 2 (xenobiotic transport) [PMID 30955241]

2. xenobiotic transport
   input: regorafenib [PMID 30955241]

Gene products: Slco1b2

Model: Slco1b2 mouse PMID:30955241